# AUR1, inositol phosphorylceramide synthase (Saccharomyces cerevisiae S288c)

Lipid-related gene in the LIPID MAPS Proteome Database (LMP006936). Gene ID 853866. UniProt P36107.

Synonyms: -
EC Number: 2.-.-.-
Biophysicochemical Properties: Kinetic parameters: KM=555 uM for phosphatidylinositol {ECO:0000269 PubMed:19047657}; KM=3.0 uM for C(6)-NBD-ceramide {ECO:0000269 PubMed:19047657}; Vmax=824 pmol/min/mg enzyme for phosphatidylinositol {ECO:0000269 PubMed:19047657}; Vmax=367 pmol/min/mg enzyme for C(6)-NBD-ceramide {ECO:0000269 PubMed:19047657};
Biophysicochemical Properties: Kinetic parameters: KM=555 uM for phosphatidylinositol ; KM=3.0 uM for C(6)-NBD-ceramide ; Vmax=824 pmol/min/mg enzyme for phosphatidylinositol ; Vmax=367 pmol/min/mg enzyme for C(6)-NBD-ceramide ;
Enzyme Regulation: Inhibited by aureobasidin A (AbA), khafrefungin and rustmicin
Enzyme Regulation: Inhibited by aureobasidin A (AbA), khafrefungin and rustmicin. {ECO:0000269 PubMed:19047657}.
Function: Catalytic component of the inositol phosphorylceramide synthase which catalyzes the addition of a phosphorylinositol group onto ceramide to form inositol phosphorylceramide, an essential step in sphingolipid biosynthesis. {ECO:0000269 PubMed:19047657, ECO:0000269 PubMed:19726565, ECO:0000269 PubMed:9092515}.
Similarity: Belongs to the AUR1 family
Similarity: Belongs to the AUR1 family. {ECO:0000305}.
Subcellular Location: Golgi apparatus, Golgi stack membrane {ECO:0000269 PubMed:10888667, ECO:0000269 PubMed:19726565}; Multi- pass membrane protein {ECO:0000269 PubMed:10888667, ECO:0000269 PubMed:19726565}.
Subcellular Location: Golgi apparatus, Golgi stack membrane ; Multi- pass membrane protein {ECO:0000269 PubMed:10888667, ECO:0000269 PubMed:19726565}.
Subunit: Component of the inositol phosphorylceramide synthase complex composed of at least AUR1 and KEI1.
BioCyc pathways: sphingolipid biosynthesis; sphingolipid biosynthesis (yeast)
GO function: inositol phosphoceramide synthase activity (IDA)
GO process: inositolphosphoceramide metabolic process (IDA); sphingolipid biosynthetic process (IMP)
GO component: Golgi apparatus (IDA); inositol phosphoceramide synthase complex (IPI); integral component of membrane (IEA)
Domains: Phosphatidic acid phosphatase type 2/haloperoxidase